2-(9Z,12Z)-octadecadienoyl-sn-glycero-3-phosphoethanolamine (cpd40685) in ModelSEED biochemistry

formula C23H44NO7P, charge 0; SMILES CCCCC/C=C\C/C=C\CCCCCCCC(=O)O[C@H](CO)COP(=O)([O-])OCC[NH3+]; InChIKey SVRBKLJIDJHADS-USWSLJGRSA-N

Synonyms: 2-azaniumylethyl (2R)-3-hydroxy-2-[(9Z,12Z)-octadeca-9,12-dienoyloxy]propyl phosphate; 2-linoleoyllysophosphatidylethanolamine zwitterion; LPE[0:0/18:2(omega-6)] zwitterion

ChEBI 76090

Formed in:
- 1-16:0-2-18:2-phosphatidylethanolamine + N-(acetyl)-sphing-4-enine <=> 1-hexadecanoyl-N-(acetyl)-sphing-4-enine + 2-(9Z,12Z)-octadecadienoyl-sn-glycero-3-phosphoethanolamine (rxn50888)
- H2O + 1-16:0-2-18:2-phosphatidylethanolamine => H+ + Palmitate + 2-(9Z,12Z)-octadecadienoyl-sn-glycero-3-phosphoethanolamine (rxn52032)